Organism: Homo sapiens
Source: DIANA-TarBase

Experimentally supported targets (189):
ELOC, ZBTB35, USP48, NABP1, RBBP8, PHAX, ASH1L, OSMR, STX6, SLC66A3, POLR2B, ABL1, WIPF2, TIMP2, ZBTB4, UBC, SNX5, CMTR2, ANKRD52, CNIH1, LTBP1, MTMR6, DCUN1D3, SOD2, SEPTIN2,
UBB, FEM1C, TP63, RAB1A, PDZD11, SYNCRIP, HSPA8, UBE2D3, UBE4B, SPATA2, TMEM9B, MIER1, PHAF1, OAS3, RAB34, CCND2, NIBAN1, LDLR, PTPN4, MAP3K9, ULK2, BTBD3, TBL1XR1, RNF24, ANKIB1,
VGLL4, ZNF217, FXR1, SZRD1, RUNX3, MTHFD2, EXOC5, DCPS, PPP1R15B, CCDC137, ZFYVE26, KMT2C, PIGS, CNKSR3, ASAP2, BICD2, SLC7A11, KANK2, RELCH, MBNL3, DGKH, BCAT1, CLIC4, PUM2, COL1A2,
RDH11, ATXN10, WBP1, ASF1B, STAT3, FN1, LIPA, BROX, CPEB4, ATP13A3, ATP11B, CENPF, THOP1, STEAP4, KDELR2, SLC41A3, CCNG2, GLG1, DCBLD2, SMC4, HELB, DHX30, TENM2, PLOD2, GMFB,
ROCK2, GSK3B, DCAF13, IRF8, TENT5A, PSAP, CLCN5, LGALS8, MAP1B, NRP1, ZNF337, ZBTB38, MTMR4, SLAIN1, PPP3R1, UBE2W, IFI30, RASA1, TSC1, GP2, KNTC1, COL6A3, FOSL2, ACBD5, MREG,
EIF3I, VEZF1, CBFB, DDX5, MTMR9, DDX17, KCNQ5, ZFP36, NUCKS1, CDC5L, KLHL20, ATG4B, PARP1, ARL6IP1, RNF38, TET2, MB21D2, NDUFA7, CDV3, PRKAA1, ELOA, ATG16L1, AARS2, DHCR24, SMAD5,
TAOK1, MZT1, STK4, ARPC1A, RAI14, DDX3Y, SBF2, PIK3R2, BAG5, MLLT6, ERP44, UGT8, SNAP25, NCEH1, LMNA, GNAI2, JARID2, CALM2, OTUD3, SERTAD2, ACSL4, FEZ2, IRF1, SRRM2, NFKB1,
ACVR1, IL6ST, PHF20, CDKN1A, DICER1, HADHB, WNK1, ITGB8, C6orf62, EIF5B, STK38, RAB14, HSPE1, BCL2L11

microRNA: hsa-miR-130b-3p
